MNXR138011: Acyl-CoA: diacylglycerol acyltransferase (18:1(11Z))

Reaction: 1,2-Diacyl-sn-glycerol (1,2-di-(9Z)-octadecenoyl, 18:1(9Z)/18:1(9Z)) (MNXM145565) + (11Z)-octadecenoyl-coa (MNXM728523) = CoA (MNXM727276) + Triacylglycerol (18:1(9Z)/18:1(9Z)/18:1(11Z)) (MNXM728170)
Not balanced or not checked.
Compounds:
- 1,2-Diacyl-sn-glycerol (1,2-di-(9Z)-octadecenoyl, 18:1(9Z)/18:1(9Z)) (MNXM145565; biggM:12dgr1819Z1819Z)
- (11Z)-octadecenoyl-coa (MNXM728523; biggM:ocdcecoa)
- CoA (MNXM727276; chebi:57287), C21H32N7O16P3S, charge -4, SMILES CC(C)(COP(=O)([O-])OP(=O)([O-])OC[C@H]1O[C@@H](N2C=NC3=C2N=CN=C3N)[C@H](O)[C@@H]1OP(=O)([O-])[O-])[C@@H](O)C(=O)NCCC(=O)NCCS
- Triacylglycerol (18:1(9Z)/18:1(9Z)/18:1(11Z)) (MNXM728170; biggM:tag1819Z1819Z18111Z)

The same reaction in each source database:
- BiGG ACOADAGAT1819Z1819Z18111Z (Acyl-CoA: diacylglycerol acyltransferase (18:1(11Z))): Coenzyme A + Triacylglycerol (18:1(9Z)/18:1(9Z)/18:1(11Z)) = 1,2-Diacyl-sn-glycerol (1,2-di-(9Z)-octadecenoyl, 18:1(9Z)/18:1(9Z)) + (11Z)-octadecenoyl-coa
